Isopentenyl diphosphate biosynthesis via DXP pathway in Salmonella dublin (strain CT_02021853)

Class: Isoprenoid biosynthesis

Sub-pathway: isopentenyl diphosphate from 1-deoxy-D-xylulose 5-phosphate
Step 2 of 6: 2-C-methyl-D-erythritol 4-phosphate cytidylyltransferase, gene ispD (SeD_A3240), UniProt B5FTS5, EC 2.7.7.60
  2-C-methyl-D-erythritol 4-phosphate + CTP + H(+) = 4-CDP-2-C-methyl-D-erythritol + diphosphate [RHEA:13429]
  Evidence for the pathway: by sequence model
Step 4 of 6: 2-C-methyl-D-erythritol 2,4-cyclodiphosphate synthase, gene ispF (SeD_A3239), UniProt B5FTS4, EC 4.6.1.12
  4-CDP-2-C-methyl-D-erythritol 2-phosphate = 2-C-methyl-D-erythritol 2,4-cyclic diphosphate + CMP [RHEA:23864]
  Cofactors: a divalent metal cation
  Evidence for the pathway: by sequence model
Step 5 of 6: 4-hydroxy-3-methylbut-2-en-1-yl diphosphate synthase (flavodoxin), gene ispG (SeD_A2892), UniProt B5FR63, EC 1.17.7.3
  (2E)-4-hydroxy-3-methylbut-2-enyl diphosphate + oxidized [flavodoxin] + H2O + 2 H(+) = 2-C-methyl-D-erythritol 2,4-cyclic diphosphate + reduced [flavodoxin] [RHEA:43604]
  Cofactors: [4Fe-4S] cluster
  Function: Converts 2C-methyl-D-erythritol 2,4-cyclodiphosphate (ME-2,4cPP) into 1-hydroxy-2-methyl-2-(E)-butenyl 4-diphosphate.
  Evidence for the pathway: by sequence model
Step 6 of 6: 4-hydroxy-3-methylbut-2-enyl diphosphate reductase, gene ispH (SeD_A0053), UniProt B5FHE3, EC 1.17.7.4
  isopentenyl diphosphate + 2 oxidized [2Fe-2S]-[ferredoxin] + H2O = (2E)-4-hydroxy-3-methylbut-2-enyl diphosphate + 2 reduced [2Fe-2S]-[ferredoxin] + 2 H(+) [RHEA:24488]
  dimethylallyl diphosphate + 2 oxidized [2Fe-2S]-[ferredoxin] + H2O = (2E)-4-hydroxy-3-methylbut-2-enyl diphosphate + 2 reduced [2Fe-2S]-[ferredoxin] + 2 H(+) [RHEA:24825]
  Cofactors: [4Fe-4S] cluster
  Function: Catalyzes the conversion of 1-hydroxy-2-methyl-2-(E)-butenyl 4-diphosphate (HMBPP) into a mixture of isopentenyl diphosphate (IPP) and dimethylallyl diphosphate (DMAPP). Acts in the terminal step of the DOXP/MEP pathway for isoprenoid precursor biosynthesis.
  Evidence for the pathway: by sequence model
